Text mining of the figure suggests these Homo sapiens genes: TSC2, TSC1, RHEB, DEPTOR

Caption: The Dashed line signifies that rapamycin inhibits mTORC2 in specific cell types or after prolonged treatment.
Paper: mTOR Signaling in Cardiac Physiology and Disease. Sebastiano Sciarretta, et al. Circ Res. ;114(3):549-564. PMC3995130, Figure 2
Pathway figure: mTOR Signaling in Cardiac Physiology and Disease
